Nmb
Organism: Mus musculus
Protein name: Neuromedin-B

Receptors in cell-cell communication lists:
- Nmbr (Neuromedin-B receptor): listed by Baccin 2020, Cain 2020, CellChatDB v2, CellTalkDB, ConnectomeDB2025, LIANA mouse consensus, NeuronChatDB, NicheNet v1, Skelly 2018, Yuzwa 2016; GPR signalling; secreted signaling; KEGG: mmu04080; Neuropeptide; inferred from the human pair; secreted ligand; curators' verdict: not expressed; PMID 15169928, 10454496, 7838118, 8253343, 8392057, 10544247
- Grpr (Gastrin-releasing peptide receptor): listed by Baccin 2020, Cain 2020, ConnectomeDB2025, LIANA mouse consensus, NicheNet v1, Skelly 2018; inferred from the human pair; secreted ligand; curators' verdict: not expressed; PMID 1720612, 10454496, 7838118, 21729729, 19463875
- Brs3 (Bombesin receptor subtype-3): listed by Baccin 2020, Cain 2020, CellTalkDB, LIANA mouse consensus, Skelly 2018; secreted ligand; curators' verdict: not expressed; PMID 9920658
- Adra1a (Alpha-1A adrenergic receptor): listed by NicheNet v1; predicted
- Adra1b (Alpha-1B adrenergic receptor): listed by NicheNet v1; predicted
- Adra1d (Alpha-1D adrenergic receptor): listed by NicheNet v1; predicted
- Agtr1a (Type-1 angiotensin II receptor A): listed by NicheNet v1; predicted
- Avpr1a (Vasopressin V1a receptor): listed by NicheNet v1; predicted
- Avpr1b (Vasopressin V1b receptor): listed by NicheNet v1; predicted
- Bdkrb1 (B1 bradykinin receptor): listed by NicheNet v1; predicted
- Bdkrb2 (B2 bradykinin receptor): listed by NicheNet v1; predicted
- Casr (Extracellular calcium-sensing receptor): listed by NicheNet v1; predicted
- Cckar (Cholecystokinin receptor type A): listed by NicheNet v1; predicted
- Cckbr (Gastrin/cholecystokinin type B receptor): listed by NicheNet v1; predicted
- Chrm1 (Muscarinic acetylcholine receptor M1): listed by NicheNet v1; predicted
- Chrm3 (Muscarinic acetylcholine receptor M3): listed by NicheNet v1; predicted
- Chrm5 (Muscarinic acetylcholine receptor M5): listed by NicheNet v1; predicted
- Cysltr1 (Cysteinyl leukotriene receptor 1): listed by NicheNet v1; predicted
- Cysltr2 (Cysteinyl leukotriene receptor 2): listed by NicheNet v1; predicted
- Dlg4 (MAGUK scaffold protein DLG4): listed by NicheNet v1; predicted
- Ednra (Endothelin-1 receptor): listed by NicheNet v1; predicted
- Ednrb (Endothelin receptor type B): listed by NicheNet v1; predicted
- F2r (Proteinase-activated receptor 1): listed by NicheNet v1; predicted
- F2rl1 (Proteinase-activated receptor 2): listed by NicheNet v1; predicted
- F2rl2 (Proteinase-activated receptor 3): listed by NicheNet v1; predicted
- F2rl3 (Proteinase-activated receptor 4): listed by NicheNet v1; predicted
- Ffar1 (Free fatty acid receptor 1): listed by NicheNet v1; predicted
- Ffar2 (Free fatty acid receptor 2): listed by NicheNet v1; predicted
- Ffar3 (Free fatty acid receptor 3): listed by NicheNet v1; predicted
- Fpr2 (Formyl peptide receptor 2): listed by NicheNet v1; predicted
- Gcgr (Glucagon receptor): listed by NicheNet v1; predicted
- Ghsr (Growth hormone secretagogue receptor type 1): listed by NicheNet v1; predicted
- Gnrhr (Gonadotropin-releasing hormone receptor): listed by NicheNet v1; predicted
- Gpr132 (Probable G protein-coupled receptor 132): listed by NicheNet v1; predicted
- Gpr17 (Uracil nucleotide/cysteinyl leukotriene receptor): listed by NicheNet v1; predicted
- Gpr4 (G protein-coupled receptor 4): listed by NicheNet v1; predicted
- Gpr65 (G protein-coupled receptor 65): listed by NicheNet v1; predicted
- Gpr68 (G protein-coupled receptor 68): listed by NicheNet v1; predicted
- Gprc6a (G protein-coupled receptor family C group 6 member A): listed by NicheNet v1; predicted
- Grm1 (Metabotropic glutamate receptor 1): listed by NicheNet v1; predicted
- Grm5 (Metabotropic glutamate receptor 5): listed by NicheNet v1; predicted
- Hcrtr1 (Orexin/Hypocretin receptor type 1): listed by NicheNet v1; predicted
- Hcrtr2 (Orexin receptor type 2): listed by NicheNet v1; predicted
- Hrh1 (Histamine H1 receptor): listed by NicheNet v1; predicted
- Htr2a (5-hydroxytryptamine receptor 2A): listed by NicheNet v1; predicted
- Htr2b (5-hydroxytryptamine receptor 2B): listed by NicheNet v1; predicted
- Htr2c (5-hydroxytryptamine receptor 2C): listed by NicheNet v1; predicted
- Kiss1r (KiSS-1 receptor): listed by NicheNet v1; predicted
- Lpar1 (Lysophosphatidic acid receptor 1): listed by NicheNet v1; predicted
- Lpar2 (Lysophosphatidic acid receptor 2): listed by NicheNet v1; predicted
- Lpar3 (Lysophosphatidic acid receptor 3): listed by NicheNet v1; predicted
- Lpar4 (Lysophosphatidic acid receptor 4): listed by NicheNet v1; predicted
- Lpar5 (Lysophosphatidic acid receptor 5): listed by NicheNet v1; predicted
- Lpar6 (Lysophosphatidic acid receptor 6): listed by NicheNet v1; predicted
- Ltb4r1: listed by NicheNet v1; predicted
- Ltb4r2 (Leukotriene B4 receptor 2): listed by NicheNet v1; predicted
- Mchr1 (Melanin-concentrating hormone receptor 1): listed by NicheNet v1; predicted
- Nmur1 (Neuromedin-U receptor 1): listed by NicheNet v1; predicted
- Nmur2 (Neuromedin-U receptor 2): listed by NicheNet v1; predicted
- Npffr1: listed by NicheNet v1; predicted
- Npffr2 (Neuropeptide FF receptor 2): listed by NicheNet v1; predicted
- Npsr1 (Neuropeptide S receptor): listed by NicheNet v1; predicted
- Ntsr1 (Neurotensin receptor type 1): listed by NicheNet v1; predicted
- Ntsr2 (Neurotensin receptor type 2): listed by NicheNet v1; predicted
- Opn4 (Melanopsin): listed by NicheNet v1; predicted
- Oxtr (Oxytocin receptor): listed by NicheNet v1; predicted
- P2ry1 (P2Y purinoceptor 1): listed by NicheNet v1; predicted
- P2ry10 (Putative P2Y purinoceptor 10): listed by NicheNet v1; predicted
- P2ry2 (P2Y purinoceptor 2): listed by NicheNet v1; predicted
- P2ry6 (P2Y purinoceptor 6): listed by NicheNet v1; predicted
- Prokr1 (Prokineticin receptor 1): listed by NicheNet v1; predicted
- Prokr2 (Prokineticin receptor 2): listed by NicheNet v1; predicted
- Ptafr (Platelet-activating factor receptor): listed by NicheNet v1; predicted
- Ptger1 (Prostaglandin E2 receptor EP1 subtype): listed by NicheNet v1; predicted
- Ptgfr (Prostaglandin F2-alpha receptor): listed by NicheNet v1; predicted
- Qrfpr (Pyroglutamylated RF-amide peptide receptor): listed by NicheNet v1; predicted
- Tacr1 (Substance-P receptor): listed by NicheNet v1; predicted
- Tacr2 (Substance-K receptor): listed by NicheNet v1; predicted
- Tacr3 (Neuromedin-K receptor): listed by NicheNet v1; predicted
- Tbxa2r (Thromboxane A2 receptor): listed by NicheNet v1; predicted
- Trhr (Thyrotropin-releasing hormone receptor): listed by NicheNet v1; predicted
- Uts2r (Urotensin-2 receptor): listed by NicheNet v1; predicted
- Xcr1 (Chemokine XC receptor 1): listed by NicheNet v1; predicted